MNXR130345: reaction in the MetaNetX namespace

Reaction: Sisomicin phosphate (MNXM169113) + ADP (MNXM40333) = ATP (MNXM3) + sisomycin (MNXM727979)
Not balanced or not checked.
Compounds:
- Sisomicin phosphate (MNXM169113; sabiorkM:26309)
- ADP (MNXM40333; chebi:456216), C10H12N5O10P2, charge -3, SMILES NC1=NC=NC2=C1N=CN2[C@@H]1O[C@H](COP(=O)([O-])OP(=O)([O-])[O-])[C@@H](O)[C@H]1O
- ATP (MNXM3; chebi:30616), C10H12N5O13P3, charge -4, SMILES NC1=NC=NC2=C1N=CN2[C@@H]1O[C@H](COP(=O)([O-])OP(=O)([O-])OP(=O)([O-])[O-])[C@@H](O)[C@H]1O
- sisomycin (MNXM727979; chebi:9169), C19H37N5O7, charge 0, SMILES CN[C@@H]1[C@@H](O)[C@@H](O[C@@H]2[C@@H](O)[C@H](O[C@H]3OC(CN)=CC[C@H]3N)[C@@H](N)C[C@H]2N)OC[C@]1(C)O
EC numbers: 2.7.1

The same reaction in each source database:
- SABIO-RK 11247: ATP + Sisomicin = ADP + Sisomicin phosphate
